Relations of Homo sapiens F2RL3 in Comparative Toxicogenomics Database, through Pathway Commons
This database curates links between chemicals and genes. Its gene-to-gene pairs are inferred by rule, often only because both genes are linked to the same chemical, so the cited papers may not show a direct effect.

F2RL3 catalyses a step that precedes the step catalysed by AGT [PMID 22207716, 28235592]; AKR1C2 [PMID 11158055, 22207716]; AKR1C3 [PMID 19010312, 20036328, 22207716, 25463305]; AKR1C4 [PMID 11158055, 22207716]; AKR1D1 [PMID 18624455, 22207716]; CGA [PMID 18401014, 19228890, 19603415, 20610540, 22207716, 25016925 and 3 more]; CXCL8 [PMID 15780010, 22207716]; FSHB [PMID 15967414, 16837613, 17954979, 19228890, 20660033, 22207716 and 2 more]; INHBA [PMID 20660033, 22207716]; LHB [PMID 15525572, 15967414, 16303614, 16522735, 17379658, 17760987 and 8 more]; PTH [PMID 15891005, 16702038]; SRD5A1 [PMID 22207716, 23183084, 25463305]; TGFB1 [PMID 18635743, 22207716]; VDR [PMID 15883634, 16048257, 16702038].
F2RL3 changes the state of ABCG5 [PMID 17055487, 22207716]; ABCG8 [PMID 17055487, 22207716]; AHR [PMID 10478797, 22207716]; ALG2 [PMID 16702038, 18997320]; ALOX5 [PMID 7577949, 16702038]; ALPP [PMID 16702038, 16815919]; ANXA5 [PMID 11578147, 16076491, 16702038]; AOC1 [PMID 12072962, 16702038]; AR [PMID 12676605, 17021048, 17804755, 20438827, 22207716]; BID [PMID 16702038, 19284563, 22207716, 22615136, 23482746]; CALM1 [PMID 15381065, 15628869, 16702038]; CAPN1 [PMID 16702038, 31398423]; CASP3 [PMID 22207716, 23482746]; CASR [PMID 16702038]; CDK2 [PMID 18850315, 22207716]; CDK5R1 [PMID 16702038, 18242949]; CDKN1A [PMID 18850315, 22207716]; CDKN1B [PMID 18850315, 22207716]; CHRNA4 [PMID 11517245, 22207716]; CHRNB2 [PMID 11517245, 22207716]; CP [PMID 16702038, 17242517]; CRH [PMID 20702571, 22207716]; CRHR1 [PMID 20702571, 22207716]; CYP17A1 [PMID 14522586, 22207716]; CYP2C9 [PMID 21768169, 22207716].
F2RL3 changes the state of EDN1 [PMID 21795739, 22207716]; ESR2 [PMID 19913605, 22207716]; F8 [PMID 11513607, 16702038]; FOXO1 [PMID 21768169, 22207716]; G6PC1 [PMID 21768169, 22207716]; GABBR1 [PMID 15627515, 16702038]; GABBR2 [PMID 15627515, 16702038]; GAST [PMID 9277405, 16702038]; GH1 [PMID 15772906, 22207716]; GNRH1 [PMID 10566683, 22207716]; HNF4A [PMID 21768169, 22207716]; HSD17B10 [PMID 22207716, 25526675]; IGF1 [PMID 15809018, 22207716]; IGFBP1 [PMID 20085912, 22207716, 26604029]; IGFBP2 [PMID 15809018, 22207716]; IGFBP3 [PMID 15809018, 22207716]; IL11 [PMID 20074812, 22207716]; IL12A [PMID 20130130, 22207716]; IL12B [PMID 20130130, 22207716]; IL1B [PMID 16702038, 21320518]; IL2 [PMID 16702038, 21320518]; IL6 [PMID 16134523, 17000234, 22207716, 22546503]; INHBA [PMID 17636213, 22207716]; ITGB1BP2 [PMID 16702038, 23184943]; ITIH1 [PMID 16702038, 16768462].
F2RL3 changes the state of ITIH2 [PMID 16702038, 16768462]; LEP [PMID 16048798, 22207716]; MARCO [PMID 16702038, 18836211]; MGP [PMID 16702038, 18369157]; MMP2 [PMID 16702038, 22314268]; MMP3 [PMID 16009159, 22207716]; MMP7 [PMID 16009159, 22207716]; MMP9 [PMID 16702038, 22314268]; NCOA1 [PMID 21768169, 22207716]; NR1I2 [PMID 14613717, 16054614, 21291553, 22207716]; NR1I3 [PMID 21768169, 22207716]; NR3C1 [PMID 16507850, 17509631, 18060946, 22207716]; OCLN [PMID 11054866, 16702038]; ORM1 [PMID 8946472, 16901474, 22207716]; ORM2 [PMID 8946472, 22207716]; PCDH19 [PMID 16702038, 18469813]; PCK1 [PMID 21768169, 22207716]; PGR [PMID 1544902, 4375319, 7414049, 14579009, 14667981, 15189034 and 9 more]; PRL [PMID 6197504, 16702038, 20074812, 22207716, 26604029, 32004626]; PRLR [PMID 6197504, 16702038]; PTK2 [PMID 10640419, 11054866, 16702038, 21933904, 22207716, 23482746 and 1 more]; RYR1 [PMID 15381065, 15628869, 16702038]; S100A13 [PMID 16702038, 16766622]; S100A2 [PMID 16702038, 17239974]; S100A8 [PMID 16702038, 17050004].
F2RL3 changes the state of S100A9 [PMID 16702038, 17050004]; SHBG [PMID 22207716, 25349334]; SOD1 [PMID 16702038]; SUGT1 [PMID 16702038, 23184943]; TGFB1 [PMID 16403803, 22207716]; TJP1 [PMID 11054866, 16702038]; TNFAIP6 [PMID 16702038, 16768462]; TNNC1 [PMID 16702038, 18212018]; UMOD [PMID 16702038, 35263610]; VEGFA [PMID 16888808, 22207716]; WNT5A [PMID 16702038, 24658506].
F2RL3 controls production of progesterone [PMID 22207716].
F2RL3 is affected by Resveratrol [PMID 23557933]; S-(1,2-dichlorovinyl)-L-cysteine [PMID 35811015]; Thrombin; aristolochic acid A [PMID 33212167]; benzo[a]pyrene [PMID 27901495]; bivalirudin [PMID 19124943]; cadmium atom [PMID 32484362]; fluorene [PMID 32385190]; lipopolysaccharide [PMID 35811015]; paracetamol [PMID 22230336]; valproic acid [PMID 29154799].
F2RL3 is in a complex with F2R.